A lipid-related gene of Macaca mulatta (LIPID MAPS Proteome Database).

Domains: AdipoR/Haemolysin-III-related

The entry described above is Paqr4, progestin and adipoQ receptor family member IV (Macaca mulatta).